Regulator: DLK2
Type: protein
Organism: Homo sapiens
Identifier: Q6UY11
Protein name: Protein delta homolog 2

Targets:
1. DLK2 down-regulates the activity of NOTCH1 by binding. PMID 21419176
2. DLK2 down-regulates NOTCH1 by binding. PMID 21419176